Pathway: AMP biosynthesis via de novo pathway
Organism: Shewanella halifaxensis (strain HAW-EB4)

Class: Purine metabolism

Sub-pathway: AMP from IMP
Step 1 of 2: Adenylosuccinate synthetase, gene purA (Shal_3680), UniProt B0TUV4, EC 6.3.4.4
  IMP + L-aspartate + GTP = N(6)-(1,2-dicarboxyethyl)-AMP + GDP + phosphate + 2 H(+) [RHEA:15753]
  Cofactors: Mg(2+)
  Location: Cytoplasm
  Function: Plays an important role in the de novo pathway of purine nucleotide biosynthesis. Catalyzes the first committed step in the biosynthesis of AMP from IMP.
  Evidence for the pathway: by sequence model
